A compound

## Properties
* Formula: C28H28Cl3FN2O4
* Exact mass: 580.1099
* Mol weight: 581.8903

This compound is GW 2433.
KEGG compound C15624

## Cross-references
* PubChem: 17396614
* PDB-CCD: 433[PDBj]
* NIKKAJI: J1.889.419J
